MNXR182096: phosphatidylserine decarboxylase

Reaction: CO2 (MNXM13) + PE(16:0/18:3(9Z,12Z,15Z)) (MNXM32506) = H(+) (MNXM1) + 16:0-18:3-PS (MNXM32508)
Mass and charge balanced.
EC numbers: 4.1.1.65 (phosphatidylserine decarboxylase)

The same reaction in each source database:
- ModelSEED rxn36962 (phosphatidylserine decarboxylase; PHOSPHASERDECARB-RXN.c.metaexp.CPD-8286_CPD-8334; PS decarboxylase; phosphatidyl-L-serine carboxy-lyase; phosphatidyl-L-serine carboxy-lyase (phosphatidylethanolamine-forming)): H+ + 1-16:0-2-18:3-phosphatidylserine = CO2 + 1-16:0-2-18:3-phosphatidylethanolamine
- ModelSEED rxn36985 (phosphatidylserine decarboxylase; PHOSPHASERDECARB-RXN.m.metaexp.CPD-8286_CPD-8334; PS decarboxylase; phosphatidyl-L-serine carboxy-lyase; phosphatidyl-L-serine carboxy-lyase (phosphatidylethanolamine-forming)): H+ + 1-16:0-2-18:3-phosphatidylserine = CO2 + 1-16:0-2-18:3-phosphatidylethanolamine
